nitrosobis(2-oxopropyl)amine
Mesocricetus auratus, Comparative Toxicogenomics Database, MeSH C013622

Nitrosobis(2-oxopropyl)amine results in increased activity of protein:
- PTGS2 (PMID 16820089)

Nitrosobis(2-oxopropyl)amine results in increased expression of protein:
- PTGS2 (PMID 16820089)
